Pathway figure: ELIMINATOR: essentiality analysis using multisystem networks and integer programming
Paper: ELIMINATOR: essentiality analysis using multisystem networks and integer programming. Asier Antoranz, et al. BMC Bioinformatics. 2022;23:324. PMC9357337, F4
Text mining of the figure suggests these Homo sapiens genes: WNT5A, FZD7, FZD1, WNT3A

Caption: Toy example solution. Possible scenarios when FZD7 and FZD1 are expressed. W5F7C represents the WNT5A/FZD7 complex, W3F1C represents the WNT3A/FZD1 complex, and ABSTR represents the Wnt receptor signaling pathway, planar cell polarity pathway. Dark and light nodes represent inactive and active nodes in the final solution respectively, namely Ei = 0 and Ei = 1. The dashed edge in a gene g represents highly expressed genes (g ∈ G) whereas continuous edges represent lowly expressed genes (g ∈ L). A WNT5A and WNT3A are lowly expressed. For the abstract to be active we need to activate one lowly expressed gene (WNT3A in the example). A knockout of FZD1 requires the activation of one lowly expressed gene (WNT5A in the example) thus providing an equivalent solution (Swild = SFZD1, FZD1 is not essential). B WNT5A is lowly expressed and WNT3A is highly expressed. For the abstract to be active we do not need to activate any lowly expressed gene. A knock-out of FZD7 does not require the activation of any lowly expressed gene for the abstract to be active (Swild = SFZD7, FZD7 is not essential). C WNT5A is highly expressed and WNT3A is lowly expressed. For the abstract to be active we do not need to activate any lowly expressed gene. A knock-out of FZD7 requires the activation of one lowly expressed gene (WNT3A) for the abstract to be active (Swild < SFZD7, FZD7 is essential)
